iCstrKCNa01FB23 (BioModels MODEL2304270005): Starch and sucrose metabolism
Organism: Corynebacterium striatum
12 reactions and 12 genes.

1. Alpha-D-glucose cytidylyltransferase, EC 2.7.7.33
   CTP + D-Glucose 1-phosphate + H+ <=> Diphosphate + CDP-glucose  (cytosol)
   Rhea 18213, 18214; KEGG R00956; MetaNetX MNXR71287

2. UTP-glucose-1-phosphate uridylyltransferase (irreversible), EC 2.7.7.9
   D-Glucose 1-phosphate + H+ + UTP => Diphosphate + UDPglucose  (cytosol)
   Genes: WP_086891747
   Rhea 19889, 19890; KEGG R00289; MetaNetX MNXR69105

3. Glucose-1-phosphate adenylyltransferase, EC 2.7.7.27
   ATP + D-Glucose 1-phosphate + H+ => ADPglucose + Diphosphate  (cytosol)
   Genes: WP_086891628
   Rhea 12120, 12121; KEGG R00948; MetaNetX MNXR33815

4. Phosphoglucomutase, EC 5.4.2.5
   D-Glucose 1-phosphate <=> D-Glucose 6-phosphate  (cytosol)
   Genes: WP_086890786 or WP_086891404
   KEGG R08639; MetaNetX MNXR69672

5. Glucose-6-phosphate isomerase, EC 5.3.1.9
   D-Glucose 6-phosphate <=> D-Fructose 6-phosphate  (cytosol)
   Genes: WP_086891770
   KEGG R00771; MetaNetX MNXR83637

6. PPGKr, EC 3.1.3.9
   D-Glucose 6-phosphate + H2O => D-Glucose + Phosphate  (cytosol)
   Genes: WP_086891260
   Rhea 16689, 16690; KEGG R00303; MetaNetX MNXR69085

7. Hexokinase (D-glucose:ATP), EC 2.7.1.2
   ATP + D-Glucose => ADP + D-Glucose 6-phosphate + H+  (cytosol)
   Genes: WP_086891043
   Rhea 17825, 17826; KEGG R00299; MetaNetX MNXR69234

8. Sucrose hydrolyzing enzyme, EC 3.2.1.48
   H2O + Sucrose => D-Fructose + D-Glucose  (cytosol)
   Genes: WP_086892076
   KEGG R00801, R06087; MetaNetX MNXR84242

9. Hexokinase (D-fructose:ATP), EC 2.7.1.4
   ATP + D-Fructose => ADP + D-Fructose 6-phosphate + H+  (cytosol)
   Genes: WP_086892077
   Rhea 16125, 16126; KEGG R00760; MetaNetX MNXR79250

10. Trehalose-6-phosphate hydrolase, EC 3.2.1.93
   H2O + Alpha,alpha'-Trehalose 6-phosphate => D-Glucose 6-phosphate + D-Glucose  (cytosol)
   Genes: WP_086891547
   Rhea 23008, 23009; KEGG R00837, R06113; MetaNetX MNXR69995

11. Trehalose-phosphatase, EC 3.1.3.12
   H2O + Alpha,alpha'-Trehalose 6-phosphate => Phosphate + Trehalose  (cytosol)
   Genes: WP_086890727
   Rhea 23420, 23421; KEGG R02778, R06228; MetaNetX MNXR5121

12. Maltose trehalose isomerase, EC 5.4.99.16
   Trehalose <=> Maltose  (cytosol)
   Genes: WP_086891941
   Rhea 15145, 15146; KEGG R01557, R06218; MetaNetX MNXR3648

Genes: WP_086891747, WP_086891628, WP_086891043, WP_086892077, WP_086891941, WP_086891770, WP_086890786, WP_086891404, WP_086891260, WP_086892076, WP_086891547, WP_086890727